NUDT10 (nudix (nucleoside diphosphate linked moiety X)-type motif 10)
Signalling relations curated in SPIKE. Organism: Homo sapiens.

- Interacts with: RASSF1 (IP) [PMID 16169070]